# ccpN-yqfL

Organism: Bacillus subtilis 168
Source: DBTBS 4.1

Genes
Genes Synonyms Direction Genome position Function COG ID
ccpN
- 2604959..2605597 COG0517R
yqfL
- 2604121..2604933 COG1806S

Operon evidence: Northern blotting
Reference: Servant P, et al. (2005)

Promoters

Binding factor Regulation Location Absolute position Binding seq.(cis-element) Experimental evidence
YqfL Negative ND ND ND Servant P, et al. (2005): RG DB OV

Terminator

Terminator sequence Absolute position Position from stop codon Free energy [kcal/mol] Downstream of
AAAAACATATAACTCAGGACGCTCTATCCTGGGTTTTTGGCTGTGCCA
            >>>>>>>       <<<<<<<
2604100..2604120
1..21
-10.5
yqfL
